alpha-solamargine
Mus musculus, Comparative Toxicogenomics Database, MeSH C026608

Interactions in context:
- alpha-solamargine inhibits the reaction [Sevoflurane results in increased expression of BAD mRNA] (PMID 35350913)
- alpha-solamargine inhibits the reaction [Sevoflurane results in increased expression of BAD protein] (PMID 35350913)
- alpha-solamargine inhibits the reaction [Sevoflurane results in decreased expression of BCL2L1 mRNA] (PMID 35350913)
- alpha-solamargine inhibits the reaction [Sevoflurane results in decreased expression of BCL2L1 protein] (PMID 35350913)
- alpha-solamargine inhibits the reaction [Sevoflurane results in decreased expression of BDNF protein] (PMID 35350913)
- alpha-solamargine inhibits the reaction [Sevoflurane results in increased cleavage of CASP3 protein] (PMID 35350913)
- alpha-solamargine inhibits the reaction [Sevoflurane results in increased expression of CASP3 mRNA] (PMID 35350913)
- alpha-solamargine inhibits the reaction [Sevoflurane results in decreased expression of CREB1 protein] (PMID 35350913)
- alpha-solamargine inhibits the reaction [Sevoflurane results in decreased expression of DLG4 protein] (PMID 35350913)
- alpha-solamargine inhibits the reaction [Sevoflurane results in decreased phosphorylation of and affects the localization of FOXO3 protein] (PMID 35350913)
- alpha-solamargine inhibits the reaction [Sevoflurane results in decreased phosphorylation of FOXO3 protein] (PMID 35350913)
- alpha-solamargine inhibits the reaction [Sevoflurane results in decreased expression of GCLC protein] (PMID 35350913)
- alpha-solamargine inhibits the reaction [Sevoflurane results in decreased expression of GCLM mRNA] (PMID 35350913)
- alpha-solamargine inhibits the reaction [Sevoflurane results in increased expression of HMGB1 mRNA] (PMID 35350913)
- alpha-solamargine inhibits the reaction [Sevoflurane results in decreased expression of HMOX1 mRNA] (PMID 35350913)
- alpha-solamargine inhibits the reaction [Sevoflurane results in decreased expression of HMOX1 protein] (PMID 35350913)
- alpha-solamargine inhibits the reaction [Sevoflurane results in increased expression of IL1B mRNA] (PMID 35350913)
- alpha-solamargine inhibits the reaction [Sevoflurane results in decreased expression of NQO1 mRNA] (PMID 35350913)
- alpha-solamargine inhibits the reaction [Sevoflurane results in decreased expression of NQO1 protein] (PMID 35350913)
- alpha-solamargine inhibits the reaction [Sevoflurane results in decreased phosphorylation of NTRK2 protein] (PMID 35350913)
- alpha-solamargine inhibits the reaction [Sevoflurane results in decreased expression of PRRX1 protein] (PMID 35350913)
- alpha-solamargine inhibits the reaction [Sevoflurane results in decreased expression of SYPL1 protein] (PMID 35350913)
- alpha-solamargine inhibits the reaction [Sevoflurane results in increased expression of TNF mRNA] (PMID 35350913)

Effects on cell and tissue processes:
- alpha-solamargine inhibits the reaction [Sevoflurane results in increased apoptotic process], in Hippocampus, Neurons, Cell Line (PMID 35350913)
- alpha-solamargine inhibits the reaction [Sevoflurane results in decreased cellular metabolic process], in Hippocampus, Neurons, Cell Line (PMID 35350913)
- alpha-solamargine inhibits the reaction [[Sevoflurane results in increased detection of oxidative stress] which results in decreased abundance of Glutathione], in Hippocampus, Neurons, Cell Line (PMID 35350913)
- alpha-solamargine inhibits the reaction [[Sevoflurane results in increased detection of oxidative stress] which results in increased abundance of Malondialdehyde], in Hippocampus, Neurons, Cell Line (PMID 35350913)
- alpha-solamargine inhibits the reaction [Sevoflurane affects learning] (PMID 35350913)
- alpha-solamargine inhibits the reaction [Sevoflurane affects memory] (PMID 35350913)
